# ACOT2, acyl-CoA thioesterase 2 (Macaca mulatta)

Lipid-related gene in the LIPID MAPS Proteome Database (LMP013705). Gene ID 697011. UniProt F7AN55.

Alternate names: acyl-CoA thioesterase 2;
Map Location: chromosome:7
KEGG pathways: Biosynthesis of unsaturated fatty acids; Fatty acid elongation; Metabolic pathways
GO function: thiolester hydrolase activity (IEA)
GO process: acyl-CoA metabolic process (IEA)
Domains: Acyl-CoA thioester hydrolase/bile acid-CoA amino acid N-acetyltransferase; Acyl-CoA thioesterase, long chain; Alpha/Beta hydrolase fold; BAAT/Acyl-CoA thioester hydrolase C-terminal